Procaine NMDA Antagonist Action Pathway (SMP0126478, PW128077)

Organism: Homo sapiens
Category: Drug Action

Description:
Procaine is a slow onset local ester anaesthetic used for local anesthesia, peripheral nerve block and spinal nerve block. Procaine acts mainly by inhibiting sodium influx through voltage gated sodium channels in neuronal membranes of peripheral nerves. It also binds or antagonized NMDA receptors, nicotinic acetylcholine receptors, and serotonin receptor-ion channel complex. Procaine is injected into the tissue and spreads to the nerves through infiltration. In the local post-synaptic neurons, it binds or antagonizes NMDA receptors. This prevents calcium from entering the postsynaptic neuron. This causes hyperpolarization and prevents depolarization, which has an anaesthetic effect on the local tissue

Proteins:
Glutamate [NMDA] receptor subunit epsilon-1 (GRIN2A, Q12879); Glutamate [NMDA] receptor subunit epsilon-2 (GRIN2B, Q13224); Glutamate [NMDA] receptor subunit 3A (GRIN3A, Q8TCU5); Vesicular glutamate transporter 3 (SLC17A8, Q8NDX2); Voltage-dependent P/Q-type calcium channel subunit alpha-1A (CACNA1A, O00555); Glutaminase kidney isoform, mitochondrial (GLS, O94925)

Compounds and other labels in the diagram:
Ammonia; Calcium; Ketamine; L-Glutamic acid; L-Glutamine; Procaine; Water

References:
PMID 29126136, PMID 16299047, PMID 11812692, PMID 21499247, PMID 23933819, PMID 24504326, PMID 25864721, PMID 8406025, PMID 7679115, PMID 9037519, PMID 16625196